MNXR157163: Exchange reaction of triol metabolite of pravastatin in hepatic vein

Reaction: Triol metabolite of pravastatin (MNXM744924) [side 1] = Triol metabolite of pravastatin (MNXM744924) [side 2]
Mass and charge balanced. Transport between compartments.

The same reaction in each source database:
- BiGG EX_tripvs_e (Exchange reaction of triol metabolite of pravastatin in hepatic vein): Triol metabolite of pravastatin [model boundary] = Triol metabolite of pravastatin [extracellular]
- BiGG TRIPVSitr: Triol metabolite of pravastatin [cytosol] = Triol metabolite of pravastatin [endoplasmic reticulum]
- BiGG TRIPVStev (Exit of triol metabolite of pravastatin into hepatic vein): Triol metabolite of pravastatin [extracellular] = Triol metabolite of pravastatin [cytosol]
